Diterpenes
Rattus norvegicus, Comparative Toxicogenomics Database, MeSH D004224

Effects on cell and tissue processes:
- Diterpenes results in decreased cellular metabolic process, in Connective Tissue, Cell Line, Tumor (PMID 1240811)
